Kinetic measurements of one enzymatic reaction
Bos taurus: dihydroorotate dehydrogenase (quinone) (EC 1.3.5.2).
  forward direction; rate law Ping Pong; pH 7.8, 37 °C; Km(L-Dihydroorotate) 1.02e-05 M, concentration(Ubiquinone) 6e-06 to 6e-05 M, concentration(L-Dihydroorotate) 6e-06 to 6e-05 M, Km(Ubiquinone) 1.66e-05 M, kcat 50.4 s^-1, Vmax 0.0012 mol s^-1 g^-1
  forward direction; rate law Competitive product inhibition; pH 7.8, 37 °C; concentration(Ubiquinone) 6e-05 M, concentration(L-Dihydroorotate) 6e-06 to 6e-05 M, Vmax 0.0012 mol s^-1 g^-1, Km(L-Dihydroorotate) 1.02e-05 M, kcat 50.4 s^-1, Ki(Orotate) 5.1e-06 ± 4e-07 M
  forward direction; rate law Uncompetitive product inhibition; pH 7.8, 37 °C; Vmax 0.0012 mol s^-1 g^-1, concentration(Ubiquinone) 8e-06 to 8.3e-05 M, concentration(L-Dihydroorotate) 6e-05 M, kcat 50.4 s^-1, Ki(Orotate) 5.76e-05 ± 4.1e-06 M, Km(Ubiquinone) 1.66e-05 M
  forward direction; rate law Competitive inhibition; pH 7.8, 37 °C; kcat 50.4 s^-1, concentration(Ubiquinone) 6e-05 M, concentration(L-Dihydroorotate) 6e-06 to 6e-05 M, Vmax 0.0012 mol s^-1 g^-1, Ki(Barbiturate) 9.28e-05 ± 9.1e-06 M, Km(L-Dihydroorotate) 1.02e-05 M
  forward direction; rate law Uncompetitive inhibition; pH 7.8, 37 °C; kcat 50.4 s^-1, concentration(L-Dihydroorotate) 6e-05 M, Km(Ubiquinone) 1.66e-05 M, Vmax 0.0012 mol s^-1 g^-1, concentration(Ubiquinone) 8e-06 to 8.3e-05 M, Ki(Barbiturate) 0.0004693 ± 4.45e-05 M
  forward direction; rate law Michaelis-Menten; pH 7.8, 37 °C; Km(L-Dihydroorotate) 9.2e-06 ± 1.3e-06 M, concentration(Ubiquinone) 3e-05 M, concentration(L-Dihydroorotate) 6e-06 to 6e-05 M, kcat 50.4 ± 1.5 s^-1
  forward direction; rate law Michaelis-Menten; pH 7.8, 37 °C; Km(Ubiquinone) 1.42e-05 ± 2.3e-06 M, concentration(Ubiquinone) 6e-06 to 6e-05 M, concentration(L-Dihydroorotate) 1.8e-05 M, kcat 44.2 ± 2.2 s^-1
  forward direction; rate law Michaelis-Menten; pH 8, 37 °C; concentration(Ubiquinone) 6.8e-05 M, Vmax 0.0012 ± 3.333e-05 mol s^-1 g^-1, concentration(L-Dihydroorotate) 0 to 0.0005 M, Km(L-Dihydroorotate) 9.2e-06 ± 1.3e-06 M
  forward direction; rate law Michaelis-Menten; pH 8, 37 °C; concentration(L-Dihydroorotate) 0.0005 M, Vmax 0.001367 ± 3.333e-05 mol s^-1 g^-1, concentration(Ubiquinone) 0 to 0.0001 M, Km(Ubiquinone) 1.08e-05 ± 1.3e-06 M
  forward direction; rate law Michaelis-Menten; pH 8, 37 °C; Vmax 0.001467 ± 6.667e-05 mol s^-1 g^-1, Km(Ubiquinone) 1.32e-05 ± 2.2e-06 M, concentration(L-Dihydroorotate) 0.0005 M, concentration(Ubiquinone) 0 to 0.0001 M
  forward direction; rate law Competitive product inhibition; pH 8, 37 °C; concentration(Ubiquinone) 6.8e-05 M, concentration(L-Dihydroorotate) 0 to 0.0005 M, Ki(Orotate) 5.1e-06 ± 7e-07 M, Vmax 0.0012 ± 3.333e-05 mol s^-1 g^-1, Km(L-Dihydroorotate) 9.2e-06 ± 1.3e-06 M
  forward direction; rate law Competitive inhibition; pH 8, 37 °C; concentration(L-Dihydroorotate) 0 to 0.0005 M, concentration(Ubiquinone) 6.8e-05 M, Ki(5-Methylorotate) 9.6e-06 ± 1.4e-06 M, Km(L-Dihydroorotate) 9.2e-06 ± 1.3e-06 M, Vmax 0.0012 ± 3.333e-05 mol s^-1 g^-1
  forward direction; rate law Competitive inhibition; pH 8, 37 °C; Ki(cis-5-Methyl dihydroorotate) 0.000212 ± 2.3e-05 M, concentration(L-Dihydroorotate) 0 to 0.0005 M, Vmax 0.0012 ± 3.333e-05 mol s^-1 g^-1, Km(L-Dihydroorotate) 9.2e-06 ± 1.3e-06 M, concentration(Ubiquinone) 6.8e-05 M
Homo sapiens: dihydroorotate dehydrogenase (quinone) (EC 1.3.5.2), DHODH (Q02127). Source: Functional expression of a fragment of human dihydroorotate dehydrogenase by means of the baculovirus expression vector system, and kinetic investigation of the purified recombinant enzyme (PMID 8925840).
  forward direction; tissue HeLa cell; rate law Michaelis-Menten; recombinant; pH 8, 30 °C; Vmax 7.5e-08 ± 1.667e-09 M s^-1, concentration(L-Dihydroorotate) 3e-07 to 0.001 M, concentration(Ubiquinone) 0.0001 M, Km(L-Dihydroorotate) 4e-06 ± 5e-07 M
  forward direction; tissue HeLa cell; rate law Michaelis-Menten; recombinant; pH 8, 30 °C; Vmax 6.5e-08 ± 3.333e-09 M s^-1, concentration(Ubiquinone) 3e-07 to 0.0001 M, concentration(L-Dihydroorotate) 0.001 M, Km(Ubiquinone) 9.9e-06 ± 5e-07 M
Plasmodium falciparum: dihydroorotate dehydrogenase (quinone) (EC 1.3.5.2). Source: High-throughput screening for potent and selective inhibitors of Plasmodium falciparum dihydroorotate dehydrogenase (PMID 15795226).
  forward direction; pH 8, 22 °C; Km(Ubiquinone) 1.6e-05 ± 1e-06 M, kcat 7.8 ± 0.2 s^-1, Km(L-Dihydroorotate) 9.1e-05 ± 5e-06 M, concentration(Ubiquinone) 2e-05 M, concentration(L-Dihydroorotate) 0.0002 M
  forward direction
Rattus norvegicus: dihydroorotate dehydrogenase (quinone) (EC 1.3.5.2), Dhodh (Q63707). Source: Rat dihydroorotate dehydrogenase: isolation of the recombinant enzyme from mitochondria of insect cells (PMID 9179295).
  forward direction; tissue liver; rate law Michaelis-Menten; recombinant; pH 8, 30 °C; Km(L-Dihydroorotate) 6.4e-06 M, concentration(Ubiquinone) 0.0001 M, Vmax 1.167e-07 M s^-1, concentration(L-Dihydroorotate) 1e-06 to 0.001 M
  forward direction; tissue liver; rate law Michaelis-Menten; recombinant; pH 8, 30 °C; concentration(L-Dihydroorotate) 0.001 M, concentration(Ubiquinone) 1e-06 to 0.0001 M, Vmax 1.167e-07 M s^-1, Km(Ubiquinone) 9.9e-06 M
  forward direction; tissue liver; rate law Michaelis-Menten; pH 8, 30 °C; concentration(Ubiquinone) 0.0001 M, concentration(L-Dihydroorotate) 1e-06 to 0.001 M, Vmax 2.433e-05 katal g^-1, Km(L-Dihydroorotate) 5e-06 M
  forward direction; tissue liver; rate law Michaelis-Menten; pH 8, 30 °C; Km(Ubiquinone) 1.97e-05 M, Vmax 2.433e-05 katal g^-1, concentration(L-Dihydroorotate) 0.001 M, concentration(Ubiquinone) 1e-06 to 0.0001 M

Reaction: L-Dihydroorotate + Ubiquinone <-> Orotate + Ubiquinol (SABIO-RK)
MetaNetX Reaction: MNXR144456
Rhea Reaction: 28691